4-aminobenzoate biosynthesis I

Organisms with evidence: Streptomyces venezuelae, Streptomyces griseus, Arabidopsis thaliana, Solanum lycopersicum, Escherichia coli str. K-12 substr. MG1655, Streptomyces sp. FR-008
Source: MetaCyc

Reaction steps:
1. chorismate + L-glutamine => 4-amino-4-deoxychorismate + L-glutamate (EC 2.6.1.85; PABASYN-RXN)
   enzyme: 4-amino-4-deoxychorismate synthase [Streptomyces venezuelae], encoded by cmlB (SVEN_0920)
   enzyme: 4-amino-4-deoxychorismate synthase [Streptomyces griseus], encoded by pabAB (P32483)
   enzyme: aminodeoxychorismate synthase [Arabidopsis thaliana], encoded by ADCS (At2g28880); located in mitochondrion
   enzyme: aminodeoxychorismate synthase [Solanum lycopersicum], encoded by ADCS (Solyc04g049360); located in chromoplast
   enzyme: 4-amino-4-deoxychorismate synthase [Escherichia coli], encoded by pabB (b1812) + pabA (b3360); cofactors: Mg2+; inhibited by 6-diazo-5-oxo-L-norleucine, (3S)-3-(1-carboxylatoethenoxy)cyclohepta-1,6-diene-1-carboxylate; located in cytosol
2. 4-amino-4-deoxychorismate => H+ + 4-aminobenzoate + pyruvate (EC 4.1.3.38; ADCLY-RXN)
   enzyme: 4-amino-4-deoxychorismate lyase [Streptomyces sp. FR-008], encoded by pabC-1 (Q6W5R4), pabC-2 (B8Y8J0); cofactors: pyridoxal 5'-phosphate
   enzyme: aminodeoxychorismate lyase [Escherichia coli], encoded by pabC (b1096); cofactors: pyridoxal 5'-phosphate; located in cytosol
   enzyme: aminodeoxychorismate lyase [Arabidopsis thaliana], encoded by ADCL (At5g57850); located in chloroplast
   enzyme: aminodeoxychorismate lyase, gene not recorded (protein ADCL subunits)
   enzyme: aminodeoxychorismate lyase [Solanum lycopersicum], encoded by ADCL

Genes (9): cmlB, pabAB, ADCS, pabB, pabA, pabC-1, pabC, pabC-2, ADCL

Identifier: PWY-6543
Synonyms: pABA biosynthesis I; plastidial PABA biosynthesis; PABA biosynthesis in plastids; p-aminobenzoate biosynthesis I
Pathway class: 4-Aminobenzoate Biosynthesis
Part of: superpathway of tetrahydrofolate biosynthesis; superpathway of candicidin biosynthesis
Linked pathways: 4-aminobenzoate -> tetrahydrofolate biosynthesis I
Expected taxonomic range: Fungi; Archaea; Bacteria; Viridiplantae
